# peroxisome proliferator-activated receptor gamma coactivator 1-beta
KEGG ortholog K17962
Symbol: PPARGC1B, PGC1B

Pathways:
* Insulin resistance (map04931)

Diseases:
* Genetic obesity (H02106)

Functional classification:
* KEGG Orthology (KO) > Brite Hierarchies > Protein families: genetic information processing > Mitochondrial biogenesis
* Mitochondrial biogenesis > Mitochondrial quality control factors > Regulator of mitochondrial biogenesis > Coactivators

Genes in model organisms:
* Homo sapiens (human): PPARGC1B
* Mus musculus (house mouse): Ppargc1b
* Rattus norvegicus (rat): Ppargc1b
* Danio rerio (zebrafish): ppargc1b

Cross-references:
* GO: 0030546 0030374

References:
* Scarpulla RC. Metabolic control of mitochondrial biogenesis through the PGC-1 family regulatory network. Biochim Biophys Acta 1813:1269-78 (2011) doi:10.1016/j.bbamcr.2010.09.019
* Meirhaeghe A et al. Characterization of the human, mouse and rat PGC1 beta (peroxisome-proliferator-activated receptor-gamma co-activator 1 beta) gene in vitro and in vivo. Biochem J 373:155-65 (2003) doi:10.1042/BJ20030200
